Possible Homo sapiens genes, matched automatically to the figure's text: PTEN, DEPTOR, CYFIP1, EIF4E, TSC1, TSC2, UBE3A, NF1, RHEB, MECP2

Caption: The mechanistic target of rapamycin complex 1 (mTORC1) signaling pathway. mTORC1 signaling components and proteins encoded by genes that inhibit (in red) or enhance (in green) mTORC1 pathway and cause autism spectrum disorder (ASD)-related syndromes and nonsyndromic ASD. Please see for further details on mTORC1 signaling pathway. 4E-BP = eIF4E-binding protein; CYFIP1 = cytoplasmic FMR1 interacting protein 1; Deptor = DEP domain-containing mTOR-interacting protein; eIF = eukaryotic initiation factor; FMRP = fragile X mental retardation protein; MECP2 = methyl-CpG binding protein 2; mLST8 = mammalian lethal with SEC13 protein 8; mSIN1 = mammalian stress-activated protein kinase interacting protein 1; NF1 = neurofibromatosis 1; PDK1 = 3-phosphoinositide-dependent protein kinase 1; PI3K = phosphoinositide 3-kinase; PIKE = phosphoinositide 3-kinase enhancer; PIP = phosphatidylinositol; PRAS40 = proline-rich AKT substrate of 40 kDa; Protor-1 = protein observed with Rictor-1; PTEN = phosphatase and tensin homolog; Raptor = regulatory-associated protein of mTOR; RHEB = Ras homolog enriched in brain; Rictor = rapamycin-insensitive companion of mTOR; S6K = S6 kinase; TSC = tuberous sclerosis complex; UBE3A = ubiquitin-protein ligase E3A.
Paper: Dysfunctional mTORC1 Signaling: A Convergent Mechanism between Syndromic and Nonsyndromic Forms of Autism Spectrum Disorder?. Juliana Magdalon, et al. Int J Mol Sci. 2017 Mar;18(3):659. PMC5372671, F1
Pathway figure: Mechanistic target of rapamycin complex 1 (mTORC1) signaling pathway
